UDP-2,4-bis(acetamido)-2,4,6-trideoxy-beta-L-altropyranose (cpd21210) in ModelSEED biochemistry

formula C19H28N4O16P2, charge -2, mass 632.0; SMILES CC(=O)N[C@@H]1[C@H](O)[C@@H](NC(C)=O)[C@@H](OP(=O)([O-])OP(=O)([O-])OC[C@H]2O[C@@H](n3ccc(=O)[nH]c3=O)[C@H](O)[C@@H]2O)O[C@H]1C; InChIKey KCAODEOZHCZEBC-SXTUWYCGSA-L

Synonyms: UDP-2,4-diacetamido-2,4,6-trideoxy-beta-L-altrose

KEGG C19971; ChEBI 63417

Formed in:
- Acetyl-CoA + UDP-4-amino-4,6-dideoxy-N-acetyl-beta-L-altrosamine <=> CoA + H+ + UDP-2,4-bis(acetamido)-2,4,6-trideoxy-beta-L-altropyranose (rxn16683, EC 2.3.1.-, 2.3.1.202)
Consumed in:
- H2O + UDP-2,4-bis(acetamido)-2,4,6-trideoxy-beta-L-altropyranose => UDP + H+ + 2,4-Bis(acetamido)-2,4,6-trideoxy-beta-L-altropyranose (rxn16675, EC 3.6.1.57)